A biosynthetic gene cluster
Organism: Fischerella sp. PCC 9431 (NCBI taxon 1173023)
Biosynthetic class: NRPS, Type I; PKS
Locus: NZ_KE650771.1, positions 6698617-6728264. Evidence linking the locus to the compound: Enzymatic assays
Annotation: completeness unknown, quality questionable.

Genes, in cluster order
- FIS9431_RS0130660 (WP_051206792.1): fatty acyl-AMP ligase. predicted role: biosynthetic, additional; domain order CAL_domain
- FIS9431_RS0130665 (WP_026724080.1): hypothetical protein
- FIS9431_RS0130670 (WP_051206793.1): hypothetical protein
- FIS9431_RS0130675 (WP_231401100.1): acyl-CoA desaturase
- FIS9431_RS0130680 (WP_026724083.1): acyl carrier protein. predicted role: biosynthetic, additional; domain order ACP
- FIS9431_RS0130685 (WP_026724084.1): cyclopropane-fatty-acyl-phospholipid synthase family protein
- FIS9431_RS33335 (WP_051206794.1): type I polyketide synthase. predicted role: biosynthetic; domain order PKS_KS(Hybrid-KS) - PKS_AT
- FIS9431_RS33340 (WP_051206795.1): type I polyketide synthase. predicted role: biosynthetic; domain order PKS_KS(Hybrid-KS) - PKS_AT - PKS_PP
- FIS9431_RS33345 (WP_035121683.1): non-ribosomal peptide synthetase. predicted role: biosynthetic; domain order Heterocyclization - AMP-binding - PCP
- FIS9431_RS33740 (WP_051206796.1): LLM class flavin-dependent oxidoreductase. predicted role: biosynthetic; domain order Condensation_LCL - A-OX - nMT - PCP - Thioesterase
- FIS9431_RS0130710 (WP_231401101.1): cupin-like domain-containing protein
- FIS9431_RS33355 (WP_051206797.1): cytochrome P450. predicted role: biosynthetic, additional; domains p450
- FIS9431_RS0130720 (WP_155959177.1): acyl carrier protein. predicted role: biosynthetic, additional; domain order ACP
- FIS9431_RS0130725 (WP_026724087.1): hypothetical protein

References: doi:10.26434/chemrxiv-2022-v8zlp

This cluster makes fischerazole A, fischerazole B, fischerazole C (MIBiG BGC0002624).

Compounds
- fischerazole A
- fischerazole B
- fischerazole C